MNXR106154: Resistance-Nodulation-Cell Division (RND)

Reaction: hydrogencarbonate (MNXM1094693) [side 1] + prostaglandin A1 (MNXM1108266) [side 2] + Glutathionyl-leuc4 (MNXM162246) [side 1] = hydrogencarbonate (MNXM1094693) [side 2] + prostaglandin A1 (MNXM1108266) [side 1] + Glutathionyl-leuc4 (MNXM162246) [side 2]
Mass and charge balanced. Transport between compartments.
EC numbers: 2.A.60.1.5

The same reaction in each source database:
- BiGG r2257 (Resistance-Nodulation-Cell Division (RND)): Bicarbonate [extracellular] + Glutathionyl-leuc4 [extracellular] + Prostaglandin A1(1-) [cytosol] = Bicarbonate [cytosol] + Glutathionyl-leuc4 [cytosol] + Prostaglandin A1(1-) [extracellular]
